MNXR113972: tRNA (N(6)-L-threonylcarbamoyladenosine(37)-C(2))-methylthiotransferase

Reaction: S-adenosyl-L-homocysteine (MNXM1102167) + 2-Methylthio-N6-L-threonylcarbamoyladenine in tRNA (MNXM147735) + H(+) (MNXM1) = S-adenosyl-L-methionine (MNXM1363767) + 2-Thio-N6-L-threonylcarbamoyladenine in tRNA (MNXM147741)
Mass and charge balanced.
EC numbers: 2.8.4.5 (tRNA (N(6)-L-threonylcarbamoyladenosine(37)-C(2))-methylthiotransferase)

The same reaction in each source database:
- KEGG R10651: 2-Thio-N6-L-threonylcarbamoyladenine in tRNA + S-Adenosyl-L-methionine <=> 2-Methylthio-N6-L-threonylcarbamoyladenine in tRNA + S-Adenosyl-L-homocysteine
